Caption: Schematical representation of sugar nucleotide biosynthesis for various types of glycosylation. (a) Uridine diphosphate N-acetylgalactosamine (UDP-GalNAc), UDP-N-acetylglucosamine (UDP-GlcNAc) biosynthesis from glucose via the glycolysis-related hexosamine biosynthesis pathway (HBP). Other glycolysis-related pathways including the pentose phosphate pathway, aerobic glycolysis and oxidative phosphorylation are also depicted. (b) Dolichol-phosphate-mannose (Dol-P-Man) biosynthesis from Dolichol and mannose. (c) Guanosine diphosphate fucose (GDP-fucose) biosynthesis from guanosine diphosphate mannose (GDP-mannose) (de novo synthesis) and free cytosolic fucose (salvage pathway)
Paper: FUCA1: An Underexplored p53 Target Gene Linking Glycosylation and Cancer Progression. Die Hu, et al. Cancers (Basel). 2024 Aug;16(15). PMC11311387, F1
Pathway figure: Schematical representation of sugar nucleotide biosynthesis for various types of glycosylation
